MNXR178283: RXN-9040.c

Reaction: 3-dehydroshikimate = 3,4,5-trihydroxybenzoate
Not balanced or not checked.
Compounds:
- 3-dehydroshikimate (MNXM611; chebi:16630), C7H7O5, charge -1, SMILES O=C([O-])C1=CC(=O)[C@@H](O)[C@H](O)C1
- 3,4,5-trihydroxybenzoate (MNXM670; chebi:16918), C7H5O5, charge -1, SMILES O=C([O-])C1=CC(O)=C(O)C(O)=C1

The same reaction in each source database:
- ModelSEED rxn28419 (RXN-9040.c): 3-Dehydroshikimate = 2 H+ + Gallate
